REACTIVE OXYGEN SPECIES IN PULMONARY VASCULAR REMODELING.
REACTIVE OXYGEN SPECIES IN PULMONARY VASCULAR REMODELING. Saurabh Aggarwal, et al. Compr Physiol. ;3(3):1011-1034. PMC3907081, F3

The vasoactive mediators that contribute to the development of pulmonary vascular remodeling and PH can be broadly divided into two major categories: factors affecting vascular tone and factors influencing vessel wall thickening. ROS influence the generation of several of these factors. In PH, ROS decrease the expression and/or function of redox sensitive voltage gated K+ channels (Kv1.5, Kv2.1), leading to elevations in intracellular K+ and Ca2+ influx through the activation of voltage-gated L-type Ca2+ channels. In turn, Ca2+ induces SMC contraction through the calmodulin dependent activation of myosin light chain kinase (MLCK) and the subsequent phosphorylation of the myosin light chain (MLC). ROS also promote the activation of the small GTPase, RhoA, and its downstream effector, Rho kinase, which increase the phosphorylation of MLC through the inhibition of MLC phosphatase. In addition, ROS promote pulmonary vessel constriction by enhancing the production of endothelin-1 (ET-1) and thromboxane A2 (TXA2), while attenuating the levels of vasodilators, such as prostacyclin and peroxisome proliferator-activated receptors-γ (PPAR-γ). The role of ROS in mediating pulmonary SMC proliferation and vessel thickening is more complex. Oxidative stress induces the expression of several growth factors, such as transforming growth factor-β1 (TGF-β1), vascular endothelial growth factor (VEGF), fibroblast growth factor-2 (FGF-2), and platelet-derived growth factor (PDGF). In addition, ROS also activate p38MAPK and ERK1/2, which promote proliferation. The MAPK signaling pathway is also activated by pp60Src, through ROS mediated activation. Further, ROS stimulate Akt1, which promotes SMC proliferation through the upregulation of PGC-1α. Together, the dysregulation of these constrictive and proliferative factors by ROS promotes the vascular remodeling seen in PH.

Possible Homo sapiens genes, matched automatically to the figure's text: FGF8, FGF10, FGF7, FGF2, VEGFD, PGF, FGF18, FGF9, SRC, FGF3, FGF1, FGF21, FGF4, FGF6, FGF23, MAPK3, VEGFC, FGF12, FGF17, VEGFB, FGF14, FGF22, FGF11, FGF20, TGFB1, MAPK1, FGF5, TGFB2, VEGFA, PDGFB, FGF16, FGF19, FGF13, TET1, PDGFC, PDGFD, TGFB3, PDGFA, PPARGC1A
